Caption: (Adapted from refs. ,)
Paper: The genetic basis of grape and wine aroma. Jerry Lin, et al. Hortic Res. 2019;6:81. PMC6804543, F4
Pathway figure: The genetic basis of grape and wine aroma
